Operon: yhbD to yhbF operon
Species: Bacillus subtilis 168
Database: SubtiWiki

Genes in order:
1. yhbD (BSU_08940): unknown
2. yhbE (BSU_08950): bactofilin
3. yhbF (BSU_08960): bactofilin
